Regulated entity: APP
Type: protein
Organism: Homo sapiens
Identifier: P05067
Protein name: Amyloid-beta precursor protein

Curated causal relations that act on it:
1. PAFAH1B2 (Platelet-activating factor acetylhydrolase IB subunit alpha2) up-regulates APP (indirect).
  Evidence (PMID 23238734; Homo sapiens): We provide evidence that the loss of pafah1b2 potently reduces a_ by promoting the degradation of its immediate precursor, the _ctf.
2. PLD3 (5'-3' exonuclease PLD3) up-regulates the quantity of APP by binding.
  Evidence (PMID 24336208; Homo sapiens, HEK-293 cell): Furthermore, PLD3 can be co-immunoprecipitated with APP in cultured cells (Extended Data Figure 4). Together, these studies demonstrate that PLD3 plays a role in APP processing. Over-expression of PLD3 leads to a significant decrease in intracellular APP and extracellular Aβ42 and Aβ40, while knock-down of PLD3 leads to a significant increase in extracellular Aβ42 and Aβ40. Together, our genetic and functional data indicate that carriers of PLD3 coding variants have a two-fold increased risk for LOAD and that PLD3 influences APP processing.
3. ADAM17 (Disintegrin and metalloproteinase domain-containing protein 17) up-regulates the activity of APP by cleavage.
  Evidence (PMID 9774383; in vitro): By the use of gene disruption (knockout), we now demonstrate that TACE (tumor necrosis factor alpha converting enzyme), a member of the ADAM family (a disintegrin and metalloprotease-family) of proteases, plays a central role in regulated alpha-cleavage of APP. Our data suggest that TACE may be the alpha-secretase responsible for the majority of regulated alpha-cleavage in cultured cells.
4. BACE1 (Beta-secretase 1) up-regulates the activity of APP by cleavage at Asp616 (EISEVKMdAEFRHDS).
  Evidence (PMID 10931940; Homo sapiens): Figure 6 Preferred BACE1 and BACE2 cleavage sites. (A) Sequence of APP indicating α- and β-cleavage sites, BACE1- and BACE2-cleavage sites, and the location of mutations analyzed here. APP numbering is that of the 770-aa isoform.
  Evidence (PMID 28923680): Beta-secretase 1 (BACE1) cleaves the type-I transmembrane protein APP to form the N-terminus of Aβ.
5. BACE2 (Beta-secretase 2) up-regulates the activity of APP by cleavage at Phe709 (ENPTYKFfEQMQN), Phe634 (VHHQKLVfFAEDVGS), Phe635 (HHQKLVFfAEDVGSN).
  Evidence (PMID 10931940; Homo sapiens): BACE2, a beta -secretase homolog, cleaves at the beta site and within the amyloid-beta region of the amyloid-beta precursor protein. Figure 6 Preferred BACE1 and BACE2 cleavage sites. (A) Sequence of APP indicating α- and β-cleavage sites, BACE1- and BACE2-cleavage sites, and the location of mutations analyzed here. APP numbering is that of the 770-aa isoform.
  Evidence (PMID 10931940; Homo sapiens): BACE2, a beta -secretase homolog, cleaves at the beta site and within the amyloid-beta region of the amyloid-beta precursor protein. Aβ is produced from the Aβ precursor protein (APP) by two proteolytic events. A β-secretase activity cleaves APP at the N terminus of Aβ (β site) between amino acids Met-671 and Asp-672  We show here that BACE2 cleaves APP at its β site and more efficiently at sites within the Aβ region of APP, after Phe-19 and Phe-20 of Aβ.
6. CASP6 (Caspase-6) up-regulates the activity of APP by cleavage at Asp616 (EISEVKMdAEFRHDS).
  Evidence (PMID 10438520; in vitro): Inhibition of caspase-6 activity prevents serum deprivation-mediated increase of Ab. Caspase-6 directly cleaves APP at the C terminus and generates a C-terminal fragment of 3 kDa (Capp3) and an Ab-containing 6.5-kDa fragment, Capp6.5, that increases in serum-deprived neurons
7. CTSD (Cathepsin D) up-regulates the activity of APP by cleavage at Phe634 (VHHQKLVfFAEDVGS), Thr663 (IATVIVItLVMLKKK), Thr658 (VGGVVIAtVIVITLV), Phe635 (HHQKLVFfAEDVGSN), Phe709 (ENPTYKFfEQMQN), Leu649 (NKGAIIGlMVGGVVI), Ala657 (MVGGVVIaTVIVITL).
  Evidence (PMID 8943232; in vitro): FIG. 4. Schematic representation of the major cathepsin D cleavage sites in FLAG-bAPP156-bFGF and in bAPP100-FLAG. The amino acid sequences for the FLAG-bAPP156-bFGF and bAPP100-FLAG substrates are shown. Large arrows denote major cleavage sites. Unique cathepsin D cleavage sites in urea-denatured FLAG-bAPP156-bFGF are labeled (U). Small arrowheads denote minor bAPP100-FLAG cleavage sites determined by mass spectral analysis. Taken together, these results indicate that in vitro, cathepsin D is unlikely to function as gamma-secretase; however, the ability of this enzyme to efficiently cleave betaAPP substrates at nonamyloidogenic sites within the molecule may reflect a role in betaAPP catabolism.
  Evidence (PMID 10605825; in vitro): In this work, we used a sensitive in vitro method of detection to investigate the role of cathepasin D in the proteolytic processing of a 100-amino acid C-terminal fragment (C100) inclusive of βA4 and cytoplasmic domain of APP. Digestion of C100 with cathepsin D resulted in cleavage at the amyloidogenic γ-cleavage sites. This occurred preferentially at Thr43–Val44 and at Ala42–Thr43, generating full length βA4 43 and βA4 42 amyloid peptides, respectively. Cathepsin D was also found to cleave the substrate at the following nonamyloidogenic sites; Leu34–Met35, Thr48–Leu49 and Leu49–Val50. A high concentration of cathepsin D resulted in cleavage also occurring at Phe19–Phe20, Phe20–Ala21 and Phe93–Phe94 of the C100, suggesting that these sites are somewhat less sensitive to the action of cathepsin D.
8. gamma-secretase (complex: PSEN1, NCSTN, APH1A, PSENEN) up-regulates the activity of APP by cleavage.
  Evidence (PMID 19958215; Homo sapiens, Alzheimer disease specific cell type): The production and accumulation of the beta amyloid protein (Abeta) is a key event in the cascade of oxidative and inflammatory processes that characterizes Alzheimer's disease (AD). A multi-subunit enzyme complex, referred to as gamma (gamma) secretase, plays a pivotal role in the generation of Abeta from its parent molecule, the amyloid precursor protein (APP).
9. CDK5RAP2 (CDK5 regulatory subunit-associated protein 2) stabilizes APP by phosphorylation at Thr743 (VEVDAAVtPEERHLS).
  Evidence (PMID 15178331; Homo sapiens): The APPcyt is phosphorylated at Thr668 in vivo specifically in the brain. Cyclin‐dependent kinase 5 (Cdk5), a unique member of the Cdk family that is implicated in central nervous system development, participates in this phosphorylation.   In the present study, we demonstrate that APP phosphorylated at Thr668 is less vulnerable to cytoplasmic cleavage by caspase-3 and caspase-8.
10. DAPK1 (Death-associated protein kinase 1) up-regulates the quantity of APP by phosphorylation at Thr743 (VEVDAAVtPEERHLS).
  Evidence (PMID 27094130; Homo sapiens): DAPK1, but not its kinase deficient mutant (K42A), significantly increased human Aβ secretion in neuronal cell culture models. Moreover, knockdown of DAPK1 expression or inhibition of DAPK1 catalytic activity significantly decreased Aβ secretion. Furthermore, DAPK1, but not K42A, triggered Thr668 phosphorylation of APP, which may initiate and facilitate amyloidogenic APP processing leading to the generation of Aβ. Furthermore, DAPK1, but not K42A, triggered Thr668 phosphorylation of APP, which may initiate and facilitate amyloidogenic APP processing leading to the generation of Abeta.
11. FYN (Tyrosine-protein kinase Fyn) up-regulates the quantity of APP by phosphorylation at Tyr757 (SKMQQNGyENPTYKF).
  Evidence (PMID 18089558; Homo sapiens): Fyn induced phosphorylation of APP at Tyr-757 of the (757)YENPTY(762) motif and increased cell surface expression of APP.
12. MAPK10 (Mitogen-activated protein kinase 10) up-regulates APP by phosphorylation at Thr743 (VEVDAAVtPEERHLS).
  Evidence (PMID 24610780; Homo sapiens): Phosphorylation of amyloid precursor protein at threonine 668 is essential for its copper-responsive trafficking in sh-sy5y neuroblastoma cells. is regulated by jnk3 via phosphorylation of app at thr668
13. MAPK8 (Mitogen-activated protein kinase 8) up-regulates APP by phosphorylation at Thr743 (VEVDAAVtPEERHLS).
  Evidence (PMID 12917434; Homo sapiens, SH-SY5Y cell): Phosphorylation of amyloid precursor protein at threonine 668 is essential for its copper-responsive trafficking in sh-sy5y neuroblastoma cells. We found that the threonine 668 within the abetapp intracellular domain (aid or elsewhere aicd) is indeed phosphorylated by jnk1
  Evidence (PMID 24610780; Homo sapiens, SH-SY5Y cell): Phosphorylation of amyloid precursor protein at threonine 668 is essential for its copper-responsive trafficking in sh-sy5y neuroblastoma cells. We found that the threonine 668 within the abetapp intracellular domain (aid or elsewhere aicd) is indeed phosphorylated by jnk1
14. PLK2 (Serine/threonine-protein kinase PLK2) up-regulates the activity of APP by phosphorylation at Thr743 (VEVDAAVtPEERHLS).
  Evidence (PMID 28257888; Homo sapiens): Here we show that Polo-like kinase 2 (Plk2), an activity-inducible regulator of homeostatic plasticity, directly binds and phosphorylates threonine-668 and serine-675 of APP in vitro and associates with APP in vivo. Plk2 was necessary and sufficient to induce BACE-1-mediated APP amyloidogenic processing following overexcitation, associated intimately with APP, and directly phosphorylated the APP C-terminus.
15. ROCK2 (Rho-associated protein kinase 2) up-regulates the quantity of APP by phosphorylation at Thr729 (MLKKKQYtSIHHGVV).
  Evidence (PMID 24305806; Homo sapiens): Moreover, SR3677 blocked ROCK2 phosphorylation of APP at threonine 654 (T654); in neurons, T654 was critical for APP processing to Abeta. These observations suggest that ROCK2 inhibition reduces Abeta levels through independent mechanisms.
16. CTCF (Transcriptional repressor CTCF) increases the expression of APP by transcriptional regulation (indirect).
  Evidence (PMID 11706010; Homo sapiens): Depleting HeLa cell nuclear extract of endogenous CTCF specifically reduced transcriptional activity from the APP promoter. CTCF activates transcription from the APP promoter and that the activation domain is located on the N-terminal side of the zinc finger domain.
17. (2S)-2-hydroxy-3-methyl-N-[(2S)-1-[[(5S)-3-methyl-4-oxo-2,5-dihydro-1H-3-benzazepin-5-yl]amino]-1-oxopropan-2-yl]butanamide (chemical) down-regulates APP by chemical inhibition.
  Evidence (Other; Homo sapiens; Selleck)
18. 471905-41-6 (chemical) down-regulates APP by chemical inhibition.
  Evidence (Other; Homo sapiens; Selleck)
19. Avagacestat (chemical) down-regulates APP by chemical inhibition.
  Evidence (Other; Homo sapiens; Selleck)
20. DAPT (chemical) down-regulates APP by chemical inhibition.
  Evidence (Other; Homo sapiens; Selleck)
21. CTSD (Cathepsin D) destabilizes APP by cleavage at Leu664 (ATVIVITlVMLKKKQ), Gln711 (PTYKFFEqMQN), Asp572 (PWHSFGAdSVPANTE), Asp638 (KLVFFAEdVGSNKGA), Glu637 (QKLVFFAeDVGSNKG), Met666 (VIVITLVmLKKKQYT), Phe619 (EVKMDAEfRHDSGYE), Glu612 (IKTEEISeVKMDAEF), Phe708 (YENPTYKfFEQMQN), Ala617 (ISEVKMDaEFRHDSG), Asp683 (HHGVVEVdAAVTPEE), Glu618 (SEVKMDAeFRHDSGY).
  Evidence (PMID 8943232; in vitro): The precise cathepsin D cleavage sites within these recombinant betaAPP substrates were identified using this technique. Both recombinant substrates were cleaved at the following sites: Leu49-Val50, Asp68-Ala69, Phe93-Phe94.   two additional cleavage sites near the amino terminus of betaA4, Glu-3-Val-2 and Glu3-Phe4, were observed, indicating that cathepsin D cleavage of betaAPP is influenced by the structural integrity of the substrate. Taken together, these results indicate that in vitro, cathepsin D is unlikely to function as gamma-secretase; however, the ability of this enzyme to efficiently cleave betaAPP substrates at nonamyloidogenic sites within the molecule may reflect a role in betaAPP catabolism.
  Evidence (PMID 8943232; in vitro): FIG. 4. Schematic representation of the major cathepsin D cleavage sites in FLAG-bAPP156-bFGF and in bAPP100-FLAG. The amino acid sequences for the FLAG-bAPP156-bFGF and bAPP100-FLAG substrates are shown. Large arrows denote major cleavage sites. Unique cathepsin D cleavage sites in urea-denatured FLAG-bAPP156-bFGF are labeled (U). Small arrowheads denote minor bAPP100-FLAG cleavage sites determined by mass spectral analysis. Taken together, these results indicate that in vitro, cathepsin D is unlikely to function as gamma-secretase; however, the ability of this enzyme to efficiently cleave betaAPP substrates at nonamyloidogenic sites within the molecule may reflect a role in betaAPP catabolism.
22. PITRM1 (Presequence protease, mitochondrial) down-regulates the activity of APP by cleavage.
  Evidence (PMID 16849325; Homo sapiens, brain): In the present study we have identified and characterized the human PreP homologue, hPreP, in brain mitochondria, and we show its capacity to degrade the amyloid beta-protein (Abeta). PreP belongs to the pitrilysin oligopeptidase family M16C containing an inverted zinc-binding motif. We show that hPreP is localized to the mitochondrial matrix. In situ immuno-inactivation studies in human brain mitochondria using anti-hPreP antibodies showed complete inhibition of proteolytic activity against Abeta.
23. CDK2 (Cyclin-dependent kinase 2) destabilizes APP by phosphorylation at Thr743 (VEVDAAVtPEERHLS).
  Evidence (PMID 30881282; Homo sapiens): These include a significant increase in APP phosphorylation at Thr 668 by cdk2, cdk4, and cdk5, which increases its beta-amyloid production and APP proteolysis by the activated caspases during cell cycle ( xref ; xref ; xref ; xref ).
24. CDK4 (Cyclin-dependent kinase 4) destabilizes APP by phosphorylation at Thr743 (VEVDAAVtPEERHLS).
  Evidence (PMID 30881282; Homo sapiens): These include a significant increase in APP phosphorylation at Thr 668 by cdk2, cdk4, and cdk5, which increases its beta-amyloid production and APP proteolysis by the activated caspases during cell cycle ( xref ; xref ; xref ; xref ).
25. ABCA7 (Phospholipid-transporting ATPase ABCA7) down-regulates the quantity of APP by relocalization (indirect).
  Evidence (PMID 27472885; Homo sapiens, brain): Together these results indicate that ABCA7 mediates phagocytic clearance of amyloid-β in the brain, and reveal a mechanism by which loss of function of ABCA7 increases the susceptibility to AD.
26. PRKN (E3 ubiquitin-protein ligase parkin) down-regulates the quantity of APP by ubiquitination.
  Evidence (PMID 32344772; Homo sapiens): Similarly, in transgenic AD mice models, lentiviral parkin expression ubiquitinates Abeta to reduce its intracellular levels while preventing plaque deposition, and this is associated with induction of beclin dependent autophagy . Thus, parkin reduces Abeta levels by enhancing both UPS- and autophagy dependent clearance of Abeta.
27. SYVN1 (E3 ubiquitin-protein ligase synoviolin) destabilizes APP by ubiquitination.
  Evidence (PMID 29083378; Homo sapiens): Thus, HRD1 ubiquitinates and degrades denaturated APP as well as unfolded proteins, suggesting that HRD1 affects APP-Aβ dynamics in the brains of AD patients.
28. CDK5 (Cyclin-dependent kinase 5) acts, with unknown effect, on APP by phosphorylation at Thr743 (VEVDAAVtPEERHLS).
  Evidence (PMID 10936190; Rattus norvegicus, neuron): In vitro, active cyclin-dependent kinase 5 (Cdk5) phosphorylated the cytoplasmic domain of APP at Thr(668). Treatment of mature neurons with an antisense oligonucleotide to Cdk5 suppressed Cdk5 expression and significantly diminished the level of phosphorylated APP. The expression of APP was unaffected in antisense-treated neurons. These results indicate that in neurons APP is phosphorylated by Cdk5, and that this may play a role in its localization.
29. GSK3B (Glycogen synthase kinase-3 beta) acts, with unknown effect, on APP by phosphorylation at Thr743 (VEVDAAVtPEERHLS).
  Evidence (PMID 8764598; in vitro): The sole site of phosphorylation in APPcyt by GSK-3beta was determined by phosphoamino acid analysis and phosphorylation of APPcyt mutant peptides to be Thr743 (numbering as for APP770).